Differential pathway regulation in advanced idiopathic pulmonary fibrosis (IPF) lung
RNA sequencing of transplant-stage idiopathic pulmonary fibrosis lung reveals unique pathway regulation. Pitchumani Sivakumar, et al. ERJ Open Res. 2019 Jul;5(3):00117-2019. PMC6689672, FIGURE 3

Differential pathway regulation in advanced idiopathic pulmonary fibrosis (IPF) lung. a) Metacore analyses of pathway enrichment in IPF versus control lungs using a filter of positive and negative fold change ≥2 and adjusted p-value of ≤0.001. b) Genego pathway map of tumour-infiltrating T-cells showing selected markers and key effector molecules. c) Genego pathway map of myeloid-derived suppressor cells in cancer. Red and blue thermometers indicate pathway components showing increased or decreased expression in IPF respectively. ECM: extracellular matrix; IP10: 10-kDa interferon-γ-inducible protein; MIG: monokine induced by interferon-γ; I-TAC: interferon-inducible T-cell α-chemoattractant; MIP: macrophage inflammatory protein; Th: T-helper; STAT: signal transducer and activator of transcription; TCR: T-cell receptor; TNFR: tumour necrosis factor receptor; Tfh: T-follicular helper; IRF: interferon regulatory factor; ROR: RAR-related orphan receptor; CTLA: cytotoxic T-lymphocyte-associated protein; PD: programmed death receptor; LAG: lymphocyte activation gene product; IFN: interferon; IL: interleukin; SDF: stromal cell-derived factor; GRO: growth-related oncogene protein; ENA: epithelium-derived neutrophil-activating protein; RAGE: receptor of advanced glycosylation end-products; IL8R: interleukin-8 receptor; M-MDSC: monocytic myeloid-derived suppressor cell; G-MDSC: granulocytic myeloid-derived suppressor cell; ITGAM: integrin subunit αM; FUT: fucosyltransferase; MHC: major histocompatibility complex; TNFRSF: tumour necrosis factor receptor superfamily; NF-κB: nuclear factor, κ-light chain enhancer of activated B-cells; TGF: transforming growth factor.

Candidate Homo sapiens genes, from OCR of the figure and alias matching: CXCL16, CCL20, CXCL13, CXCR3, CDA, COPD, CD14, AHR, GATA3, CD33, ITGAM, FUT4, CXCR4, CXCR5, TH
